Pathways implicated in type I IFN production following L
Type I Interferons in Bacterial Infections: Taming of Myeloid Cells and Possible Implications for Autoimmunity. Emily M. Eshleman, et al. Front Immunol. 2014;5:431. PMC4161047, F1

Pathways implicated in type I IFN production following L. monocytogenes infection. Several cytosolic receptors are able to recognize L. monocytogenes (Lm) microbial components to induce type I IFN production. (Yellow) Endosomal TLRs recognize a variety of Lm bacterial patterns including cell wall fragments, which can also stimulate NOD proteins. NOD proteins require association with RIP2 to activate TBK1. Lm secretes RNA, DNA, and cyclic-di-nucleotides. Secreted RNA (red) binds to RIG-I or MDA5, both of which associate with MAVS. Cytosolic DNA (blue) can alternatively be converted into RNA by RNA polymerase III and induce type I IFNs through the RIG-I pathway. DNA is also directly sensed by DDX41 or IFI16 to induce the production of type I IFNs in a STING-dependent mechanism. cGAS can sense DNA and convert it into cGAMP, which binds with high affinity to STING to stimulate IFNβ production. C-di-nucleotides bind to STING directly and to DDX41, either of which may result in IFNβ synthesis. TBK1 and IRF3 are essential for the induction of type I IFN production during Lm infection, and each of these upstream sensing pathways converges on TBK1 activation.

Automatic matches of the figure's words to Homo sapiens gene names (unchecked): DDX41, CGAS, NOD1, NOD2, MAVS, IRF3
Automatic matches of the figure's words to Mus musculus gene names (unchecked): Ddx41, Cgas, Nod1, Nod2, Mavs, Irf3
